# CDK20 (cyclin dependent kinase 20)

Organism: Homo sapiens
Source: iPTMnet

Substrates (phosphorylation sites) (2):
- CDK2 (cyclin dependent kinase 2): T160 (HPRD); T160 (SIGNOR); PMID 14597612, 18452278, 18767875, 20068231
- CILK1 (ciliogenesis associated kinase 1): T157 (SIGNOR); PMID 15988018
